# VAV2
Type: protein
Organism: Homo sapiens
Identifier: P52735
Protein name: Guanine nucleotide exchange factor VAV2

Targets:
- VAV2 up-regulates EGFR by binding. PMID 10618391
- VAV2 up-regulates RAC1 as a guanine nucleotide exchange factor. PMID 10982832
- VAV2 up-regulates the activity of RAC1 as a guanine nucleotide exchange factor. PMID 32203420
- VAV2 up-regulates the activity of RHOA as a guanine nucleotide exchange factor. PMID 32203420